Reaction: Lipoyl-ACP + [Lipoyl-carrier protein]-L-lysine = ACP + Protein N6-(lipoyl)lysine
Not balanced or not checked.

The same reaction in each source database:
- ModelSEED: Lipoyl-ACP + Apoprotein = H+ + ACP + Protein N6-(lipoyl)lysine

Names: lipoyl-[acp]:protein N6-lipoyltransferase; R07769; lipoyl(octanoyl) transferase
EC numbers: 2.3.1.181 (lipoyl(octanoyl) transferase)
Source identifiers: ModelSEED rxn07583
MetaNetX MNXR150068
